EC 3.2.1.28: alpha,alpha-trehalase (BRENDA) (part 10 of 11)
Reaction: alpha,alpha-trehalose + H2O = beta-D-glucose + alpha-D-glucose

Stability:
- 8 M urea, 30°C, 10 min, 25% loss of activity; Apis mellifera [Talbot 1975]
- Ca2+ and Mn2+ protect from thermoinactivation; Mycothermus thermophilus [Kadowaki 1996a]
- enzyme form A1 becomes labile on addition of glycerol, activity in presence of 20% or 40% glycerol is about 30-40% lower than in absence of glycerol. Enzyme form B2 becomes more stable on addition of glycerol, activity in presence of 20% or 40% glycerol is about 30 higher than in absence of glycerol; Oryctolagus cuniculus [Nakano 1985]
- Mn2+ stabilizes the enzyme during purification; Spodoptera frugiperda [Silva 2004]
- rapid inactivation during butanol treatment at temperatures above 4°C for periods of more than 3 min at 4°C; Rattus norvegicus [Sasajima 1975]
- stable for at least 4 successive freeze-thaw cycles; Dictyostelium discoideum [Killick 1983]
- trehalase is stabilized by aggregation with sucrase; Saccharomyces cerevisiae [Biswas 1996]

Storage:
- -12°C, stable for at least 2 months; Dictyostelium discoideum [Killick 1983]
- -15°C, loses ca. 18% of activity after 3 months; Saccharomyces cerevisiae [Kelly 1976]
- -60°C, intestinal, renal and amniotic fluid enzyme retain full activity for at least 6 months; Oryctolagus cuniculus [Morin 1987]
- -80°C, 9 days, 15% loss of activity of enzyme form A1, 5% loss of activity of enzyme form A2, 35% loss of activity of enzyme form B1, 65% loss of activity of enzyme form B2; Oryctolagus cuniculus [Nakano 1985]
- 0-4°C, pH 4.5, 50% loss of activity after 1 month; Saccharomyces cerevisiae [Biswas 1996]
- 0°C, 0.05 M maleate buffer, pH 6.5, stable for 1 month; Galleria mellonella [Kalf 1958]
- 4°-10°C, stable for at least 2-4 days; Dictyostelium discoideum [Killick 1983]
- 4°C, 0.02 M phosphate buffer, pH 6.2, the cryptic trehalase-c is completely stable in dilute aqueous solution and can be activated even after 6 months; Saccharomyces cerevisiae [Dellamora-Ortiz 1986]
- 4°C, pH 7.5, 20% glycerol, 20% loss of activity of trehalase-a after 5 months; Saccharomyces cerevisiae [Dellamora-Ortiz 1986]
- 4°C, stable for 3 months; Trichoderma reesei [Vijayakumar 1978]
- immobilized crude recombinant enzyme on chitin shows no significant loss of activity being reused 10times and stored at 10°C, in 50 mM sodium maleate, pH 6.0, for 55 days; Escherichia coli [Martins 2006]

Crystal structure:
- crystal structures are determined in the ligand-free form and bound to the inhibitor validoxylamine A. Multiple salt bridges are identified that potentially facilitate closure of a hood over the substrate-binding site; Enterobacter cloacae [Adhav 2019]

Cloning:
- cloning of acid treahalase; Saccharomyces cerevisiae [Parrou 2005]
- DNA and amino acid sequence determination, analysis, and comparisons; Nilaparvata lugens [Gu 2009]
- expressed in Escherichia coli; Helicoverpa armigera [Ai 2018a, Ai 2018b]
- expressed in Escherichia coli BL21 (DE3) cells; Escherichia coli [Gibson 2007]
- expressed in Escherichia coli DH5alpha cells; Rhodothermus marinus [Jorge 2007]
- expressed in Escherichia coli strain BL21; Mycolicibacterium smegmatis, Saccharomyces cerevisiae [Carroll 2007, Panni 2008]
- expressed in Gluconobacter oxydans; Escherichia coli [Kosciow 2014]
- expressed in Pichia pastoris strain GS115; Apis mellifera [Lee 2007]
- expressed in Pichia pastoris strain KM71; Metarhizium anisopliae [Liu 2007]
- expressed in yeast; Arabidopsis thaliana [Frison 2007]
- expression in Escherichia coli; Neurospora crassa, Beauveria bassiana, Enterobacter cloacae, Sulfolobus acidocaldarius [de Almeida 2009, Liu 2011, Adhav 2019, Lee 2018]
- expression in Saccharomyces cerevisiae lacking the activites of endogenous trehalases Nth1, Nth2, or Ath1; Homo sapiens [Ouyang 2009]
- expression in yeast; Arabidopsis sp. [Müller 2001]
- expression of GFP-tagged Ath1 N-terminal domain; Saccharomyces cerevisiae [He 2009]
- gene ATC1, DNA and amino acid sequence determination and analysis, expression pattern, subcloning in Escherichia coli, in vitro transcription and translation of HA-tagged enzyme using an Escherichia coli-derived system; Candida albicans [Pedreno 2004]
- gene ATH1, DNA and amino acid sequence determination and analysis, evolutionary relationship and phylogenetic tree; Nakaseomyces glabratus [Van Ende 2021]
- gene ATH1, sequence comparisons; Saccharomyces cerevisiae [Sakaguchi 2020]
- gene NTH1, DNA and amino acid sequence determination and analysis, evolutionary relationship and phylogenetic tree; Nakaseomyces glabratus [Van Ende 2021]
- gene NTH2, DNA and amino acid sequence determination and analysis, evolutionary relationship and phylogenetic tree; Nakaseomyces glabratus [Van Ende 2021]
- gene treH is organized in a gene cluster with the other two genes of the trehalose metabolism pathway, treZ and treY encoding malto-oligosyltrehalose trehalohydrolase and maltooligosyltrehalose synthase, DNA and amino acid sequence determination and analysis, overview. Expression of the N-terminally His-tagged active enzyme in Escherichia coli; Nostoc punctiforme [Yoshida 2009]
- genes NTH1 and ATH1; Saccharomyces cerevisiae [Garre 2009b]
- isozyme SfTre1, cDNA library preparation, DNA and amino acid sequence determination and analysis, phylogenetic tree and sequence comparisons, expression in Escherichia coli strain BL21(DE3); Spodoptera frugiperda [Silva 2009]
- isozyme SfTre2, cDNA library preparation, DNA and amino acid sequence determination and analysis, phylogenetic tree and sequence comparisons, expression in Escherichia coli strain BL21(DE3); Spodoptera frugiperda [Silva 2009]
- isozyme type 2; Bombyx mori [Mitsumasu 2005]
- overexpression of the enzyme in strain Mph2 from plasmid pTRE11; Escherichia coli [Martins 2006]
- sequence comparisons; Aspergillus nidulans, Candida albicans, Escherichia coli, Mycolicibacterium smegmatis, Nakaseomyces glabratus, Neurospora crassa, Nostoc sp., Rhodothermus sp., Sulfolobus acidocaldarius, Thermoplasma acidophilum, Thermoplasma volcanium [Sakaguchi 2020]
- soluble trehalase gene SeTre-1, DNA and amino acid sequence determination and analysis, phylogenetic analysis and tree, developmental expression pattern of the two trehalase genes SeTre-1 and SeTre-2, overview; Spodoptera exigua [Chen 2010]

Purification:
- 2896fold from midgut of larvae, by ammonium sulfate precipitation, 2 steps of hydrophobic interaction and ion exchange chromatography; Spodoptera frugiperda [Silva 2004]
- 4 enzyme form; Oryctolagus cuniculus [Nakano 1985]
- acid trehalase 425fold from root nodules, by ammonium sulfate fractionation, ion exchange chromatography, gel filtration, and native PAGE; Phaseolus vulgaris [Garcia 2005]
- acid trehalase-sucrase aggregate; Saccharomyces cerevisiae [Biswas 1996]
- ammonium sulfate fractionation, phenyl-Sepharose DE-52 column chromatography and Sephacryl S-300 gel filtration; Mycolicibacterium smegmatis [Carroll 2007]
- ammonium sulfate precipitation and DEAE-cellulose column chromatography; Fusarium oxysporum [Wolska-Mitaszko 2007]
- ammonium sulfate precipitation, Biosuite DEAE column chromatography, and gel filtration; Cyberlindnera jadinii [Lahiri 2012]
- ammonium sulfate precipitation, DEAE-cellulose column chromatography, CM Sepharose column chromatography, and Sephadex G-200 gel filtration; Cicer arietinum [Kord 2013]
- ammonium sulfate precipitation, DEAE-Sephadex-A50 column chromatography, and HPLC gel filtration on Protein Pak 300 SW; Saccharomyces cerevisiae [Basu 2008]
- ammonium sulfate precipitation, DEAE-Sepharose column chromatography, and Q Sepharose column chromatography; Rhodothermus marinus [Jorge 2007]
- cryptic enzyme form; Saccharomyces cerevisiae [Van Solingen 1975]
- DEAE Sepharose Fast Flow column chromatography and Sephacryl S-100 gel filtration; Apis mellifera [Lee 2007]
- Econo-Pac methyl hydrophobic interaction column chromatography, Resource Q column chromatography, and Superdex 75 gel filtration; Tenebrio molitor [Gomez 2013]
- extracellular and intracellular enzyme; Blastobotrys adeninivorans [Buettner 1992]
- from an overexpressing strain, cytoplasmic enzyme; Escherichia coli [Horlacher 1996]
- High Q Sepharose column chromatography, 25Q Sepharose column chromatography, and Sephacryl-200s HR gel filtration; Metarhizium anisopliae [Zhao 2006]
- IgG Sepharose column chromatography; Saccharomyces cerevisiae [Panni 2008]
- native enzyme to homogeneity; Rhizopus microsporus var. rhizopodiformis [de Aquino 2005]
- Ni-NTA affinity column chromatography; Metarhizium anisopliae [Liu 2007]
- nickel exchange chromatography; Helicoverpa armigera [Ai 2018a, Ai 2018b]
- partial; Saccharomyces cerevisiae, Drosophila melanogaster, Halorhodospira halochloris [Dellamora-Ortiz 1986, Bargiello 1980, Van Solingen 1975, Herzog 1990, Yarar 2000]
- preparation of periplasmic fraction of recombinant Escherichia coli; Escherichia coli [Martins 2006]
- recombinant enzyme; Spodoptera frugiperda [Silva 2010]
- recombinant His-tagged enzyme by His affinity chromatography to homogeneity; Nostoc punctiforme [Yoshida 2009]
- recombinant protein; Bombyx mori [Ujita 2011]
- Sephacryl S-300 gel filtration, DEAE-cellulofine column chromatography, and Con A-Sepharose column chromatography; Bombyx mori [Huang 2006]
- stem enzyme 800fold by ion exchange chromatography, gel filtration, and other steps; Medicago sativa [Wolska-Mitaszko 2005]
- with PEG 3350 (25% w/v) and bis(2-hydroxyethyl)aminotris(hydroxymethyl)methane (Bis-Tris)/HCl buffer (0.1 m, pH 6.5); Escherichia coli [Gibson 2007]

Application:
- agriculture (trehalase inhibition is a potential insecticidal strategy. Validamycin A is recommended as a prospective value-added ingredient to commercial bio-pesticide formulations); Helicoverpa armigera [Adhav 2018]
- analysis (highly specific tool for the assay of trehalose); Galleria mellonella [Kalf 1958]
- biotechnology (immobilization of the crude enzyme on chitin resulting in stable, specific, and reusable reactors for application in other biotechnological processes, the immobilized enzyme shows no significant loss of activity being reused 10times and stored at 10°C, in 50 mM sodium maleate, pH 6.0, for 55 days); Escherichia coli [Martins 2006]
- diagnostics (a trehalase-based biosensor platform offers a versatile and convenient method for point-of-care applications as it does not require sample preparation or handling and can be integrated with existing glucometers or sensors); Escherichia coli [Drikic 2018]
- medicine (analysis of enzyme activities in intestinal mucosal samples. Of 200 patients, most of whom complained of abdominal symptoms and diarrhoea, 18 had total alpha,alpha-trehalase deficiency and 39 had partial deficiency); Homo sapiens [Buts 2008]
- medicine (treatment of weaning rats with lyophilized Saccharomyces boulardii results in significant increase in alpha,alpha-trehalase activity in the endoluminal fluid and the intestinal mucosa. Discussion of oral administration of Saccharomyces boulardii to patients with digestive symptoms caused by trehalose intolerance); Saccharomyces boulardii (nom. inval.) [Buts 2008]
- medicine (urinary trehalase is a specific marker of renal tubular damage); Homo sapiens [Sasai-Takedatsu 1996]
- synthesis (expression as a fusion protein with an N-terminal or C-terminal hexahistidine tag in a baculovirus-silkworm expression system. Only N-terminally tagged trehalase shows a high activity); Bombyx mori [Ujita 2011]

Names used:
- acid (non regulatory) trehalase; Schizosaccharomyces pombe [Vicente-Soler 2007]
- acid non-regulatory trehalase; Medicago sativa [Wolska-Mitaszko 2005]
- acid trehalase; Thermochaetoides thermophila, Mycothermus thermophilus, [Humicola] grisea var. thermoidea, Rhizopus microsporus var. rhizopodiformis, Saccharomyces cerevisiae, Ascaris suum, Candida albicans, Phaseolus vulgaris, Apis mellifera, Metarhizium anisopliae, Bombyx mori [Lucio-Eterovic 2005a, de Aquino 2005, Parrou 2005, Dmitryjuk 2005, Pedreno 2004, Garcia 2005, Lee 2007, Basu 2008, Zhao 2006, Huang 2006, Pedreno 2007, Liu 2007, Garre 2009b, Barraza 2013, Maicas 2016]
- alkaline trehalase; Ascaris suum [Dmitryjuk 2005]
- alpha,alpha glucoside 1-glucohydrolase; Bombyx mori [Huang 2006]
- alpha,alpha trehalase; Apis mellifera [Lee 2007]
- alpha,alpha trehalose glucohydrolase; Apis mellifera [Lee 2007]
- Alpha,alpha-trehalose glucohydrolase; Rhodothermus marinus, Spodoptera frugiperda [Jorge 2007, Silva 2009]
- alpha-glucoside-1-glucohydrolase; Spodoptera exigua, Rhodnius prolixus, Sus scrofa, Chironomus riparius [Chen 2010, Santos 2012, Cipolla 2014]
- ATC1; Candida albicans, Nakaseomyces glabratus [Maicas 2016, Sakaguchi 2020]
- Atc1p; Candida albicans [Pedreno 2004, Pedreno 2007]
- Atc1p (isoform); Candida albicans [Sanchez-Fresneda 2009]
- Ath1; Saccharomyces cerevisiae, Nakaseomyces glabratus [He 2009, Sakaguchi 2020, Van Ende 2021]
- Ath1 (isoform); Saccharomyces cerevisiae [Garre 2009a]
- ATHA; Medicago sativa [Wolska-Mitaszko 2005]
- ATM1 (mature enzyme); Metarhizium anisopliae [Liu 2007]
- CaAtc1; Candida albicans [Sakaguchi 2020]
- Cell wall acid trehalase; Candida albicans [Sakaguchi 2020]
- cell-linked acid trehalase; Candida albicans [Sakaguchi 2020]
- CgATH1; Nakaseomyces glabratus [Sakaguchi 2020]
- cytosolic neutral trehalase; Aspergillus nidulans, Neurospora crassa, Candida albicans, Saccharomyces cerevisiae [Sakaguchi 2020]
- G15 trehalase; Thermoplasma acidophilum, Sulfolobus acidocaldarius [Sakaguchi 2020]
- GH15 trehalase; Mycobacterium tuberculosis, Mycolicibacterium smegmatis, Thermoplasma volcanium [Sakaguchi 2020]
- GH37 trehalase; Escherichia coli, Nostoc sp. [Gibson 2007, Sakaguchi 2020]
- GH65 trehalase; Candida albicans [Sakaguchi 2020]
- glucose alpha-1,1-glucose hydrolase; Tenebrio molitor, Spodoptera frugiperda, Musca domestica, Diatraea saccharalis [Silva 2006, Gomez 2013]
- HaTre-1; Helicoverpa armigera [Adhav 2018]
- HaTreh-1; Helicoverpa armigera [Ai 2018a, Ai 2018b]
- Hl-Tre; Holothuria leucospilota [Huo 2018]
- membrane-bound SfTre2; Spodoptera frugiperda [Silva 2009]
- MSMEG 4528; Mycolicibacterium smegmatis [Carroll 2007]
- MSMEG_4535; Mycolicibacterium smegmatis [Sakaguchi 2020]
- neutral regulatory trehalase; Medicago sativa [Wolska-Mitaszko 2005]
- neutral trehalase; Thermochaetoides thermophila, Mycothermus thermophilus, [Humicola] grisea var. thermoidea, Saccharomyces cerevisiae, Candida albicans, Rhizophagus intraradices, Aspergillus nidulans, Neurospora crassa [Lucio-Eterovic 2005a, Parrou 2005, Jules 2008, Panni 2008, Pedreno 2007, Ocon 2007, Garre 2009b, Maicas 2016, Sakaguchi 2020]
- NT-INV; Cyberlindnera jadinii [Lahiri 2012]
- NTC1; Candida albicans [Sakaguchi 2020]
- Ntc1p; Candida albicans [Pedreno 2007]
- Ntc1p (isoform); Candida albicans [Sanchez-Fresneda 2009]
- NTH1; Rhizophagus intraradices, Beauveria bassiana, Saccharomyces cerevisiae, Nakaseomyces glabratus [Ocon 2007, Liu 2011, Maicas 2016, Sakaguchi 2020, Van Ende 2021]
- Nth1p; Saccharomyces cerevisiae [Panni 2008]
- NTH2; Saccharomyces cerevisiae, Nakaseomyces glabratus [Sakaguchi 2020, Van Ende 2021]
- Nth2p; Saccharomyces cerevisiae [Jules 2008]
- NTHA; Medicago sativa [Wolska-Mitaszko 2005]
- Ntp1p; Schizosaccharomyces pombe [Franco 2003]
- periplasmic acid trehalase; Saccharomyces cerevisiae [Sakaguchi 2020]
- Px_EclTre; Enterobacter cloacae [Adhav 2019]
- Rv2402; Mycobacterium tuberculosis [Sakaguchi 2020]
- Saci_1816 (locus name); Sulfolobus acidocaldarius [Lee 2018]
- SeTre-1; Spodoptera exigua [Chen 2010]
- SeTre-2; Spodoptera exigua [Chen 2010]
- SfTre1; Spodoptera frugiperda [Silva 2009]
- soluble P I type trehalase; Bombyx mori [Huang 2006]
- soluble P II type trehalase; Bombyx mori [Huang 2006]
- soluble trehalase; Spodoptera frugiperda [Silva 2009]
- Ta0286; Thermoplasma acidophilum [Sakaguchi 2020]
- THA; Medicago sativa [Wolska-Mitaszko 2005]
- Tre-2; Rhodnius prolixus [Santos 2012]
- Tre-2 (isoform); Spodoptera exigua [Tang 2008]
- TRE1; Arabidopsis thaliana, Tenebrio molitor [Frison 2007, Gomez 2013]
- Tre37A; Escherichia coli [Gibson 2007, Sakaguchi 2020]
- TreA; Escherichia coli [Uhland 2000, Kosciow 2014, Pavanelo 2018, Sakaguchi 2020]
- treB; Aspergillus niger, Aspergillus nidulans, Neurospora crassa [Svanstroem 2013, Sakaguchi 2020]
- TreF; Escherichia coli [Uhland 2000, Sakaguchi 2020]
- Treh; Drosophila melanogaster, Nostoc sp., Rhodothermus sp., Mycolicibacterium smegmatis [Chen 2014, Sakaguchi 2020]
- Treh1; Sulfolobus acidocaldarius [Sakaguchi 2020]
- Treh1 (isoform); Spodoptera litura [Zou 2013]
- Treh2; Sulfolobus acidocaldarius [Sakaguchi 2020]
- Treh2 (isoform); Spodoptera litura [Zou 2013]
- trehalase; Medicago sativa, Thermochaetoides thermophila, Mycothermus thermophilus, [Humicola] grisea var. thermoidea, Tenebrio molitor, Spodoptera frugiperda, Musca domestica, Diatraea saccharalis, Escherichia coli, Bombyx mori, Rhodothermus marinus, Mycolicibacterium smegmatis, Arabidopsis thaliana, Fusarium oxysporum, Nostoc punctiforme, Apis mellifera, Nilaparvata lugens, Termitoidae, Spodoptera exigua, Rhodnius prolixus, Sus scrofa, Chironomus riparius, Spodoptera litura, Ralstonia solanacearum, Neurospora crassa, Xanthomonas campestris, Enterobacter sp., Drosophila melanogaster, Erwinia amylovora, Homo sapiens, Nicotiana tabacum, Medicago truncatula, Physcomitrium patens, Caenorhabditis elegans, Laccaria bicolor, Neurospora tetrasperma, Aspergillus nidulans, Metarhizium acridum, Glycine max, Candida albicans, Metarhizium anisopliae, Rattus norvegicus, Mus musculus, Aspergillus niger, Cicer arietinum, Nostoc sp., Rhodothermus sp., Saccharomyces cerevisiae, Thermoplasma volcanium, Nakaseomyces glabratus, Mycobacterium tuberculosis, Thermoplasma acidophilum, Sulfolobus acidocaldarius [Wolska-Mitaszko 2005, Lucio-Eterovic 2005a, Silva 2006, Martins 2006, Silva 2004, Mitsumasu 2005, Jorge 2007, Carroll 2007, Frison 2007, Jorge 2008, Wolska-Mitaszko 2007, Yoshida 2009, Mori 2009, Gu 2009, Jin 2009, Chen 2010, Santos 2012, Cipolla 2014, Zou 2013, Gomez 2013, Kosciow 2014, Barraza 2013, Chen 2014, Svanstroem 2013, Kord 2013]
- trehalase; further papers [Sakaguchi 2020, Van Ende 2021]
- trehalase 1; Sulfolobus acidocaldarius [Sakaguchi 2020]
- trehalase 2; Sulfolobus acidocaldarius [Sakaguchi 2020]
- trehalase-1; Helicoverpa armigera [Adhav 2018]
- trehalase-invertase; Cyberlindnera jadinii [Lahiri 2012]

References:
[Morin 1987] Morin, P.R.; Potier, M. Intestinal and renal origin of trehalase activity in rabbit amniotic fluid (1987), Biochim. Biophys. Acta, 923, 371-380.
[Dellamora-Ortiz 1986] Dellamora-Ortiz, G.M.; Ortiz, C.H.D.; Maia, J.C.C.; Panek, A.D. Partial purification and characterization of the interconvertible forms of trehalase from Saccharomyces cerevisiae (1986), Arch. Biochem. Biophys., 251, 205-214.
[Nakano 1985] Nakano, M.; Sacktor, B. Isolation and characterization of four forms of trehalase from rabbit kidney cortex (1985), J. Biochem., 97, 1329-1335.
[Killick 1983] Killick, K.A. Trehalase from the cellular slime mold Dictyostelium discoideum: purification and characterization of the homogeneous enzyme from myxamoebae (1983), Arch. Biochem. Biophys., 222, 561-573.
[Bargiello 1980] Bargiello, T.A.; Grossfield, J. Electrophoretic purification of soluble trehalase from Drosophila melanogaster by selective unstacking (1980), Anal. Biochem., 101, 131-137.
[Vijayakumar 1978] Vijayakumar, P.; Ross, W.; Reese, E.T. alpha,alpha-Trehalase of Trichoderma reesei (1978), Can. J. Microbiol., 24, 1280-1283.
[Kelly 1976] Kelly, P.J.; Catley, B.J. A purification of trehalase from Saccharomyces cerevisiae (1976), Anal. Biochem., 72, 353-358.
[Talbot 1975] Talbot, B.G.; Muir, J.G.; Huber, R.E. Properties of a free and a solubilized form of bound alpha,alpha-trehalase purified from honey bee thorax (1975), Can. J. Biochem., 53, 1106-1117.
[Sasajima 1975] Sasajima, K.; Kawachi, T.; Sato, S.; Sugimura, T. Purification and properties of alpha,alpha-trehalase from the mucosa of rat small intestine (1975), Biochim. Biophys. Acta, 403, 139-146.
[Van Solingen 1975] Van Solingen, P.; van der Plaat, J.B. Partial purification of the protein system controlling the breakdown of trehalose in baker's yeast (1975), Biochem. Biophys. Res. Commun., 62, 553-560.
[Kalf 1958] Kalf, G.F.; Rieder, S.V. The purification and properties of trehalase (1958), J. Biol. Chem., 230, 691-698.
[Kadowaki 1996a] Kadowaki, M.K.; de Lourdes Polizeli, M.; Terenzi, H.F.; Jorge, J.A. Characterization of trehalase activities from the thermophilic fungus Scytalidium thermophilum (1996), Biochim. Biophys. Acta, 1291, 199-205.
[Biswas 1996] Biswas, N.; Ghosh, A.K. Characterization of an acid trehalase of Saccharomyces cerevisiae present in trehalase-sucrase aggregate (1996), Biochim. Biophys. Acta, 1290, 95-100.
[Buettner 1992] Buettner, R.; Birnbaum, D. Purification and characterization of trehalase from the yeast Arxula adeninivorans (1992), Zentralbl. Mikrobiol., 147, 291-296.
[Sasai-Takedatsu 1996] Sasai-Takedatsu, M.; Taketani, S.; Nagata, N.; Furukawa, T.; Tokunaga, R.; Kojima, T.; Kobayashi, Y. Human trehalase: characterization, localization, and its increase in urine by renal proximal tubular damage (1996), Nephron, 73, 179-185.
[Horlacher 1996] Horlacher, R.; Uhland, K.; Klein, W.; Ehrmann, M.; Boos, W. Characterization of a cytoplasmic trehalase of Escherichia coli (1996), J. Bacteriol., 178, 6250-6257.
[Herzog 1990] Herzog, R.M.; Galinski, E.A.; Trueper, H.G. Degradation of the compatible solute trehalose in Ectothiorhodospira halochloris: isolation and characterization of trehalase (1990), Arch. Microbiol., 153, 600-606.
[Franco 2003] Franco, A.; Soto, T.; Vicente-Soler, J.; Paredes, V.; Madrid, M.; Gacto, M.; Cansado, J. A role for calcium in the regulation of neutral trehalase activity in the fission yeast Schizosaccharomyces pombe (2003), Biochem. J., 376, 209-217.
[Uhland 2000] Uhland, K.; Mondigler, M.; Spiess, C.; Prinz, W.; Ehrmann, M. Determinants of translocation and folding of TreF, a trehalase of Escherichia coli (2000), J. Biol. Chem., 275, 23439-23445.
[Yarar 2000] Yarar, S.; Hamamci, H.; Bakir, U. Partial purification and characterization of neutral trehalase from commercial bakers' yeast, Saccharomyces cerevisiae (2000), J. Food Biochem., 24, 443-451.
[Müller 2001] Müller, J.; Aeschbacher, R.A.; Wingler, A.; Boller, T.; Wiemken, A. Trehalose and trehalase in Arabidopsis (2001), Plant Physiol., 125, 1086-1093.
[Wolska-Mitaszko 2005] Wolska-Mitaszko, B.; Molestak, E.; Malek, W. Properties of trehalase from different organs of alfalfa, Medicago sativa (2005), Acta Physiol. Plant., 27, 53-60.
[Lucio-Eterovic 2005a] Lucio-Eterovic, A.K.B.; Jorge, J.A.; Polizeli, M.de L.T.M.; Terenzi, H.F. Biochemical characterisation of the trehalase of thermophilic fungi: an enzyme with mixed properties of neutral and acid trehalase (2005), Biochim. Biophys. Acta, 1723, 201-207.
[Silva 2006] Silva, M.C.P.; Terra, W.R.; Ferreira, C. Absorption of toxic beta-glucosides produced by plants and their effects on tissue trehalase from insects (2006), Comp. Biochem. Physiol. B, 143, 367-373.
[Martins 2006] Martins, A.S.; Peixoto, D.; Paiva, L.M.C.; Panek, A.D.; Paiva, C.L.A. A simple method for obtaining reusable reactors containing immobilized trehalase: characterization of a crude trehalase preparation immobilized on chitin particles (2006), Enzyme Microb. Technol., 38, 486-492.
[de Aquino 2005] de Aquino, A.C.M.; Peixoto-Nogueira, S.C.; Jorge, J.A.; Terenzi, H.F.; Polizeli, M.de L. Characterization of an acid trehalase produced by the thermotolerant fungus Rhizopus microsporus var. rhizopodiformis: biochemical properties and immunochemical localisation (2005), FEMS Microbiol. Lett., 251, 169-175.
[Parrou 2005] Parrou, J.L.; Jules, M.; Beltran, G.; Francois, J. Acid trehalase in yeasts and filamentous fungi: localization, regulation and physiological function (2005), FEMS Yeast Res., 5, 503-511.
[Dmitryjuk 2005] Dmitryjuk, M.; Zoltowska, K.; Lopienska-Biernat, E. The properties of trehalose hydrolyzing enzymes from tissues extracts of Ascaris suum (Nematoda) (2005), Helminthologia, 42, 15-20.
[Silva 2004] Silva, M.C.P.; Terra, W.R.; Ferreira, C. The role of carboxyl, guanidine and imidazole groups in catalysis by a midgut trehalase purified from an insect larvae (2004), Insect Biochem. Mol. Biol., 34, 1089-1099.
[Mitsumasu 2005] Mitsumasu, K.; Azuma, M.; Niimi, T.; Yamashita, O.; Yaginuma, T. Membran-penetrating trehalase from silkworm Bombyx mori. Molecular cloning and localization in larval midgut (2005), Insect Mol. Biol., 14, 501-508.
[Pedreno 2004] Pedreno, Y.; Maicas, S.; Arguelles, J.C.; Sentandreu, R.; Valentin, E. The ATC1 gene encodes a cell wall-linked acid trehalase required for growth on trehalose in Candida albicans (2004), J. Biol. Chem., 279, 40852-40860.
[Garcia 2005] Garcia, N.A.T.; Iribarne, C.; Lopez, M.; Herrera-Cervera, J.A.; Lluch, C. Physiological implications of trehalase from Phaseolus vulgaris root nodules: partial purification and characterization (2005), Plant Physiol. Biochem., 43, 355-361.
[Gibson 2007] Gibson, R.P.; Gloster, T.M.; Roberts, S.; Warren, R.A.; Storch de Gracia, I.; Garcia, A.; Chiara, J.L.; Davies, G.J. Molecular basis for trehalase inhibition revealed by the structure of trehalase in complex with potent inhibitors (2007), Angew. Chem., 46, 4115-4119.
[Jules 2008] Jules, M.; Beltran, G.; Francois, J.; Parrou, J.L. New insights into trehalose metabolism by Saccharomyces cerevisiae: NTH2 encodes a functional cytosolic trehalase, and deletion of TPS1 reveals Ath1p-dependent trehalose mobilization (2008), Appl. Environ. Microbiol., 74, 605-614.
[Lee 2007] Lee, J.H.; Saito, S.; Mori, H.; Nishimoto, M.; Okuyama, M.; Kim, D.; Wongchawalit, J.; Kimura, A.; Chiba, S. Molecular cloning of cDNA for trehalase from the European honeybee, Apis mellifera L., and its heterologous expression in Pichia pastoris (2007), Biosci. Biotechnol. Biochem., 71, 2256-2265.
[Basu 2008] Basu, A.; Chaudhuri, P.; Malakar, D.; Ghosh, A.K. Co-purification of glucanase with acid trehalase-invertase aggregate in Saccharomyces cerevisiae (2008), Biotechnol. Lett., 30, 299-304.
[Jorge 2007] Jorge, C.D.; Sampaio, M.M.; Hreggvidsson, G.O.; Kristjanson, J.K.; Santos, H. A highly thermostable trehalase from the thermophilic bacterium Rhodothermus marinus (2007), Extremophiles, 11, 115-122.
[Carroll 2007] Carroll, J.D.; Pastuszak, I.; Edavana, V.K.; Pan, Y.T.; Elbein, A.D. A novel trehalase from Mycobacterium smegmatis - purification, properties, requirements (2007), FEBS J., 274, 1701-1714.
[Frison 2007] Frison, M.; Parrou, J.L.; Guillaumot, D.; Masquelier, D.; Francois, J.; Chaumont, F.; Batoko, H. The Arabidopsis thaliana trehalase is a plasma membrane-bound enzyme with extracellular activity (2007), FEBS Lett., 581, 4010-4016.
[Panni 2008] Panni, S.; Landgraf, C.; Volkmer-Engert, R.; Cesareni, G.; Castagnoli, L. Role of 14-3-3 proteins in the regulation of neutral trehalase in the yeast Saccharomyces cerevisiae (2008), FEMS Yeast Res., 8, 53-63.
[Jorge 2008] Jorge, C.D.; Fonseca, L.L.; Boos, W.; Santos, H. Role of periplasmic trehalase in uptake of trehalose by the thermophilic bacterium Rhodothermus marinus (2008), J. Bacteriol., 190, 1871-1878.
[Zhao 2006] Zhao, H.; Charnley, A.K.; Wang, Z.; Yin, Y.; Li, Z.; Li, Y.; Cao, Y.; Peng, G.; Xia, Y. Identification of an extracellular acid trehalase and its gene involved in fungal pathogenesis of Metarhizium anisopliae (2006), J. Biochem., 140, 319-327.
[Huang 2006] Huang, J.; Furusawa, T.; Sadakane, K.; Sugimura, Y. Purification and properties of two types of soluble trehalases from embryonic larvae of the silkworm, Bombyx mori (2006), J. Insect Biotechnol. Sericol., 75, 1-8.
[Vicente-Soler 2007] Vicente-Soler, J.; Soto, T.; Madrid, M.; Nunez, A.; Cansado, J.; Gacto, M. Solubilization and characterization of a cell wall-bound trehalase from ascospores of the fission yeast Schizosaccharomyces pombe (2007), Microbiol. Res., 164, 304-311.
[Pedreno 2007] Pedreno, Y.; Gonzalez-Parraga, P.; Martinez-Esparza, M.; Sentandreu, R.; Valentin, E.; Argueelles, J.C. Disruption of the Candida albicans ATC1 gene encoding a cell-linked acid trehalase decreases hypha formation and infectivity without affecting resistance to oxidative stress (2007), Microbiology, 153, 1372-1381.
[Wolska-Mitaszko 2007] Wolska-Mitaszko, B.; Jaroszuk-Scisei, J.; Pszeniczna, K. Isoforms of trehalase and invertase of Fusarium oxysporum (2007), Mycol. Res., 111, 456-465.
[Ocon 2007] Ocon, A.; Hampp, R.; Requena, N. Trehalose turnover during abiotic stress in arbuscular mycorrhizal fungi (2007), New Phytol., 174, 879-891.
[Liu 2007] Liu, Y.; Wang, Z.; Yin, Y.; Cao, Y.; Zhao, H.; Xia, Y. Expression, purification, and characterization of recombinant Metarhizium anisopliae acid trehalase in Pichia pastoris (2007), Protein Expr. Purif., 54, 66-72.
[Ouyang 2009] Ouyang, Y.; Xu, Q.; Mitsui, K.; Motizuki, M.; Xu, Z. Human trehalase is a stress responsive protein in Saccharomyces cerevisiae (2009), Biochem. Biophys. Res. Commun., 379, 621-625.
[Sanchez-Fresneda 2009] Sanchez-Fresneda, R.; Gonzalez-Parraga, P.; Esteban, O.; Laforet, L.; Valentin, E.; Argueelles, J.C. On the biochemical classification of yeast trehalases: Candida albicans contains two enzymes with mixed features of neutral and acid trehalase activities (2009), Biochem. Biophys. Res. Commun., 383, 98-102.
[Tang 2008] Tang, B.; Chen, X.; Liu, Y.; Tian, H.; Liu, J.; Hu, J.; Xu, W.; Zhang, W. Characterization and expression patterns of a membrane-bound trehalase from Spodoptera exigua (2008), BMC Mol. Biol., 9, 51.
[Garre 2009a] Garre, E.; Perez-Torrado, R.; Gimeno-Alcaniz, J.V.; Matallana, E. Acid trehalase is involved in intracellular trehalose mobilization during postdiauxic growth and severe saline stress in Saccharomyces cerevisiae (2009), FEMS Yeast Res., 9, 52-62.
[de Almeida 2009] de Almeida, F.M.; Bonini, B.M.; Beton, D.; Jorge, J.A.; Terenzi, H.F.; da Silva, A.M. Heterologous expression in Escherichia coli of Neurospora crassa neutral trehalase as an active enzyme (2009), Protein Expr. Purif., 65, 185-189.
[Buts 2008] Buts, J.P.; Stilmant, C.; Bernasconi, P.; Neirinck, C.; De Keyser, N. Characterization of alpha,alpha-trehalase released in the intestinal lumen by the probiotic Saccharomyces boulardii (2008), Scand. J. Gastroenterol., 43, 1489-1496.
[Yoshida 2009] Yoshida, T.; Sakamoto, T. Water-stress induced trehalose accumulation and control of trehalase in the cyanobacterium Nostoc punctiforme IAM M-15 (2009), J. Gen. Appl. Microbiol., 55, 135-145.
[Mori 2009] Mori, H.; Lee, J.H.; Okuyama, M.; Nishimoto, M.; Ohguchi, M.; Kim, D.; Kimura, A.; Chiba, S. Catalytic reaction mechanism based on alpha-secondary deuterium isotope effects in hydrolysis of trehalose by European honeybee trehalase (2009), Biosci. Biotechnol. Biochem., 73, 2466-2473.
[He 2009] He, S.; Bystricky, K.; Leon, S.; Francois, J.M.; Parrou, J.L. The Saccharomyces cerevisiae vacuolar acid trehalase is targeted at the cell surface for its physiological function (2009), FEBS J., 276, 5432-5446.
[Silva 2009] Silva, M.C.; Ribeiro, A.F.; Terra, W.R.; Ferreira, C. Sequencing of Spodoptera frugiperda midgut trehalases and demonstration of secretion of soluble trehalase by midgut columnar cells (2009), Insect Mol. Biol., 18, 769-784.
[Gu 2009] Gu, J.; Shao, Y.; Zhang, C.; Liu, Z.; Zhang, Y. Characterization of putative soluble and membrane-bound trehalases in a hemipteran insect, Nilaparvata lugens (2009), J. Insect Physiol., 55, 997-1002.
[Garre 2009b] Garre, E.; Matallana, E. The three trehalases Nth1p, Nth2p and Ath1p participate in the mobilization of intracellular trehalose required for recovery from saline stress in Saccharomyces cerevisiae (2009), Microbiology, 155, 3092-3099.
[Jin 2009] Jin, L.; Zheng, Y. Inhibitory effects of validamycin compounds on the termites trehalase (2009), Pestic. Biochem. Physiol., 95, 28-32.
[Chen 2010] Chen, J.; Tang, B.; Chen, H.; Yao, Q.; Huang, X.; Chen, J.; Zhang, D.; Zhang, W. Different functions of the insect soluble and membrane-bound trehalase genes in chitin biosynthesis revealed by RNA interference (2010), PLoS ONE, 5, e10133.
[Silva 2010] Silva, M.C.; Terra, W.R.; Ferreira, C. The catalytic and other residues essential for the activity of the midgut trehalase from Spodoptera frugiperda (2010), Insect Biochem. Mol. Biol., 40, 733-741.
[Ujita 2011] Ujita, M.; Yamanaka, M.; Maeno, Y.; Yoshida, K.; Ohshio, W.; Ueno, Y.; Banno, Y.; Fujii, H.; Okumura, H. Expression of active and inactive recombinant soluble trehalase using baculovirus-silkworm expression system and their glycan structures (2011), J. Biosci. Bioeng., 111, 22-25.
[Liu 2011] Liu, Q.; Ying, S.H.; Feng, M.G. Characterization of Beauveria bassiana neutral trehalase (BbNTH1) and recognition of crucial stress-responsive elements to control its expression in response to multiple stresses (2011), Microbiol. Res., 166, 282-293.
[Lahiri 2012] Lahiri, S.; Basu, A.; Sengupta, S.; Banerjee, S.; Dutta, T.; Soren, D.; Chattopadhyay, K.; Ghosh, A.K. Purification and characterization of a trehalase-invertase enzyme with dual activity from Candida utilis (2012), Arch. Biochem. Biophys., 522, 90-99.
[Santos 2012] Santos, R.; Alves-Bezerra, M.; Rosas-Oliveira, R.; Majerowicz, D.; Meyer-Fernandes, J.R.; Gondim, K.C. Gene identification and enzymatic properties of a membrane-bound trehalase from the ovary of Rhodnius prolixus (2012), Arch. Insect Biochem. Physiol., 81, 199-213.
[Cipolla 2014] Cipolla, L.; Sgambato, A.; Forcella, M.; Fusi, P.; Parenti, P.; Cardona, F.; Bini, D. N-Bridged 1-deoxynojirimycin dimers as selective insect trehalase inhibitors (2014), Carbohydr. Res., 389, 46-49.
[Zou 2013] Zou, Q.; Wei, P.; Xu, Q.; Zheng, H.Z.; Tang, B.; Wang, S.G. cDNA cloning and characterization of two trehalases from Spodoptera litura (Lepidoptera; Noctuidade) (2013), Genet. Mol. Res., 12, 901-915.
[Gomez 2013] Gomez, A.; Cardoso, C.; Genta, F.A.; Terra, W.R.; Ferreira, C. Active site characterization and molecular cloning of Tenebrio molitor midgut trehalase and comments on their insect homologs (2013), Insect Biochem. Mol. Biol., 43, 768-780.
[Kosciow 2014] Kosciow, K.; Zahid, N.; Schweiger, P.; Deppenmeier, U. Production of a periplasmic trehalase in Gluconobacter oxydans and growth on trehalose (2014), J. Biotechnol., 189C, 27-35.
[Barraza 2013] Barraza, A.; Sanchez, F. Trehalases: a neglected carbon metabolism regulator? (2013), Plant Signal. Behav., 8, e24778.
[Chen 2014] Chen, X.; Quan, Y.; Wang, H.; Luo, H. Trehalase regulates neuroepithelial stem cell maintenance and differentiation in the Drosophila optic lobe (2014), PLoS ONE, 9, e101433.
[Svanstroem 2013] Svanstroem, A.; Melin, P. Intracellular trehalase activity is required for development, germination and heat-stress resistance of Aspergillus niger conidia (2013), Res. Microbiol., 164, 91-99.
[Kord 2013] Kord, M.; Youssef, E.; Ahmed, H.; Qaid, E. Purification and characterization of trehalase from seeds of chickpea (Cicer arietinum L.) (2013), Turk. J. Biol., 37, 661-669.
[Maicas 2016] Maicas, S.; Guirao-Abad, J.; Argüelles, J. Yeast trehalases Two enzymes, one catalytic mission (2016), Biochim. Biophys. Acta, 1860, 2249-2254 .
[Drikic 2018] Drikic, M.; De Buck, J. Split trehalase as a versatile reporter for a wide range of biological analytes (2018), Biotechnol. Bioeng., 115, 1128-1136 .
[Adhav 2019] Adhav, A.; Harne, S.; Bhide, A.; Giri, A.; Gayathri, P.; Joshi, R. Mechanistic insights into enzymatic catalysis by trehalase from the insect gut endosymbiont Enterobacter cloacae (2019), FEBS J., 286, 1700-1716 .
[Huo 2018] Huo, D.; Jiang, X.; Wu, X.; Ren, C.; Yu, Z.; Liu, J.; Li, H.; Ruan, Y.; Wen, J.; Chen, T.; Hu, C. First echinoderm trehalase from a tropical sea cucumber (Holothuria leucospilota) Molecular cloning and mRNA expression in different tissues, embryonic and larval stages, and under a starvation challenge (2018), Gene, 665, 74-81 .
[Pavanelo 2018] Pavanelo, D.B.; Houle, S.; Matter, L.B.; Dozois, C.M.; Horn, F. The periplasmic trehalase affects type 1 fimbria production and virulence of extraintestinal pathogenic Escherichia coli strain MT78 (2018), Infect. Immun., 86, e00241-18 .
[Adhav 2018] Adhav, A.S.; Kokane, S.R.; Joshi, R.S. Functional characterization of Helicoverpa armigera trehalase and investigation of physiological effects caused due to its inhibition by validamycin A formulation (2018), Int. J. Biol. Macromol., 112, 638-647 .
[Ai 2018a] Ai, D.; Cheng, S.; Chang, H.; Yang, T.; Wang, G.; Yu, C. Gene cloning, prokaryotic expression, and biochemical characterization of a soluble trehalase in Helicoverpa armigera Huebner (Lepidoptera Noctuidae) (2018), J. Insect Sci., 18, 22.
[Lee 2018] Lee, J.; Lee, A.; Moon, K.; Choi, K.H.; Cha, J. Saci_1816 A Trehalase that catalyzes trehalose degradation in the thermoacidophilic crenarchaeon Sulfolobus acidocaldarius (2018), J. Microbiol. Biotechnol., 28, 909-916 .
[Ai 2018b] Ai, D.; Cheng, S.; Chang, H.; Yang, T.; Wang, G.; Yu, C. Gene cloning, prokaryotic expression, and biochemical characterization of a soluble trehalase in Helicoverpa armigera Huebner (Lepidoptera Noctuidae) (2018), J. Insect Sci., 18, 22 .
[Sakaguchi 2020] Sakaguchi, M. Diverse and common features of trehalases and their contributions to microbial trehalose metabolism (2020), Appl. Microbiol. Biotechnol., 104, 1837-1847.
[Van Ende 2021] Van Ende, M.; Timmermans, B.; Vanreppelen, G.; Siscar-Lewin, S.; Fischer, D.; Wijnants, S.; Romero, C.L.; Yazdani, S.; Rogiers, O.; Demuyser, L.; Van Zeebroeck, G.; Cen, Y.; Kuchler, K.; Brunke, S.; Van Dijck, P. The involvement of the Candida glabrata trehalase enzymes in stress resistance and gut colonization (2021), Virulence, 12, 329-345.